N(6)-(3-O-phospho-D-psicosyl)-L-lysyl-[protein] (cpd42955) in ModelSEED biochemistry

Formed in:
- ATP + N(6)-(D-psicosyl)-L-lysyl-[protein] <=> ADP + H+ + N(6)-(3-O-phospho-D-psicosyl)-L-lysyl-[protein] (rxn55044)
Consumed in:
- H2O + N(6)-(3-O-phospho-D-psicosyl)-L-lysyl-[protein] <=> Phosphate + 3-deoxyglucosone + L-lysyl-[protein] (rxn49253)